Pathway figure: Dichotomy in gene regulatory associations during the activated B-cell to plasmablast transition
Paper: PMC7471511
Candidate Homo sapiens genes, from OCR of the figure and alias matching: IL2, IL21, CD40, BCR, IRF4, CTCF, BATF, SPIB, XBP1
